TnrA regulon
Bacillus licheniformis DSM 13, RegPrecise 3

Biological process: Nitrogen assimilation
Effector: NrgB, ammonium uptake protein; NrgA, ammonium uptake protein; Feedback-inhibited GlnA, glutamine synthetase
Regulator family: MerR
Regulator locus tag: BLi01490
Regulog: TnrA - Bacillales
Regulator type: Transcription factor
Regulation mode: repressor (activator)
Size: 64 genes in 31 operons
Method: comparative genomics reconstruction; positions are relative to the first gene's start codon

Regulated operons:
- nasA. Site: TGTTAGTAAAGCTTACA at -87 (score 4.7). Genes: nasA (BLi00365): Nitrate/nitrite transporter.
- alsT. Site: TGTTAGAAAACTTAACA at -51 (score 4.8). Genes: alsT (BLi02069): Sodium/alanine symporter family protein.
- arcD. Sites: TGATAGAAAATGTGACG at -154 (score 4.6); TGTTAAAAAATTTAACA at -39 (score 4.8). Genes: arcD (BLi03438): Arginine/ornithine antiporter ArcD.
- argC-argJ-argB-argD-carA-carB-argF. Site: TGTTAAATAATTTCACA at -40 (score 4.7). Genes: argC (BLi01206): N-acetyl-gamma-glutamyl-phosphate reductase (EC 1.2.1.38); argJ (BLi01207): Glutamate N-acetyltransferase (EC 2.3.1.35) / N-acetylglutamate synthase (EC 2.3.1.1); argB (BLi01208): Acetylglutamate kinase (EC 2.7.2.8); argD (BLi01209): Acetylornithine aminotransferase (EC 2.6.1.11); carA (BLi01210): Carbamoyl-phosphate synthase small chain (EC 6.3.5.5); carB (BLi01211): Carbamoyl-phosphate synthase large chain (EC 6.3.5.5); argF (BLi01212): Ornithine carbamoyltransferase (EC 2.1.3.3).
- ilvE. Sites: TGGCAAAAAATCTAACC at -383 (score 4.3); CGGGATAAAATCTAACA at -339 (score 4.5). Genes: ilvE (BLi02962): Branched-chain amino acid aminotransferase (EC 2.6.1.42).
- glnR-glnA. Sites: TGTAAAGAATCCTTACA at -81 (score 4.2); TGACACATTATATAACA at -58 (score 5). Genes: glnR (BLi01992): Transcriptional regulator of nitrogen excess response, MerR family; glnA (BLi01993): Glutamine synthetase type I (EC 6.3.1.2).
- gltA-gltB. Site: TGTAAGATTTTATGACC at -54 (score 4.9). Genes: gltA (BLi02162): Glutamate synthase [NADPH] large chain (EC 1.4.1.13); gltB (BLi02161): Glutamate synthase [NADPH] small chain (EC 1.4.1.13).
- gltC. Site: GGTCATAAAATCTTACA at -111 (score 4.9). Genes: gltC (BLi02163): Transcriptional regulator of glutamate biosynthesis (LysR family).
- ilvD. Site: TGTAATAAAATATCACT at -248 (score 4.5). Genes: ilvD (BLi02324): Dihydroxy-acid dehydratase (EC 4.2.1.9).
- nagA-nagB-nagR-BLi04351-nagP. Site: TGGAATATAACCTGACA at -147 (score 4.8). Genes: nagA (BLi04348): N-acetylglucosamine-6-phosphate deacetylase (EC 3.5.1.25); nagB (BLi04349): Glucosamine-6-phosphate deaminase (EC 3.5.99.6); nagR (BLi04350): Transcriptional regulator of N-Acetylglucosamine utilization, GntR family; BLi04351: N-acetylmuramic acid 6-phosphate etherase (EC 4.2.-.-); nagP (BLi04352): PTS system, N-acetylglucosamine-specific IIB component (EC 2.7.1.69) / PTS system, N-acetylglucosamine-specific IIC component (EC 2.7.1.69).
- nasB-nasC-nasD-nasE-nasF. Site: TGTCAGGAAATGTAACA at -87 (score 5). Genes: nasB (BLi00482): Nitrite reductase [NAD(P)H] large subunit (EC 1.7.1.4); nasC (BLi00483): Assimilatory nitrate reductase large subunit (EC:1.7.99.4); nasD (BLi00484): Nitrite reductase [NAD(P)H] large subunit (EC 1.7.1.4); nasE (BLi00485): Nitrite reductase [NAD(P)H] small subunit (EC 1.7.1.4); nasF (BLi00486): Uroporphyrinogen-III methyltransferase (EC 2.1.1.107) / Uroporphyrinogen-III synthase (EC 4.2.1.75).
- nrgA-nrgB. Site: TGTAAGGAAATCTGACA at -103 (score 5.2). Genes: nrgA (BLi03888): Ammonium transporter; nrgB (BLi03889): Nitrogen regulatory protein P-II.
- oppA-oppB-oppC-oppD-oppF. Site: TGGCAGAAAACCTGACA at -249 (score 4.9). Genes: oppA (BLi01232): Oligopeptide ABC transporter (binding lipoprotein); oppB (BLi01233): Oligopeptide ABC transporter (permease); oppC (BLi01234): Oligopeptide ABC transporter (permease); oppD (BLi01235): Oligopeptide ABC transporter (ATP-binding protein); oppF (BLi01236): Oligopeptide ABC transporter (ATP-binding protein).
- pel. Site: TGTCATAAAATTTGAAA at -114 (score 4.6). Genes: pel (BLi01404): Pectate lyase precursor (EC 4.2.2.2).
- pgdS. Site: GGGAATAAAAACTGACA at -264 (score 4.1). Genes: pgdS (BLi03835): Gamma-DL-glutamyl hydrolase PgsS (EC 3.4.19.-).
- pucF-pucG. Site: TGTAAAGAAATATAACA at -43 (score 4.6). Genes: pucF (BLi03435): Allantoate amidohydrolase (EC 3.5.3.9); pucG (BLi03434): Serine--pyruvate aminotransferase (EC 2.6.1.51) / L-alanine:glyoxylate aminotransferase (EC 2.6.1.44).
- pucR. Site: TGTTATATTTCTTTACA at -138 (score 4.6). Genes: pucR (BLi03436): Transcriptional regulator of the purine degradation operon, PucR family.
- recO. Site: TGGAATGTATTTTCACA at -166 (score 4.1). Genes: recO (BLi02719): DNA recombination and repair protein RecO.
- tnrA. Sites: TGTAAACTTTTCTTCCG at -124 (score 3.8); TGTTAGATTTTCTGACA at -81 (score 5.6). Genes: tnrA (BLi01490): Transcriptional regulator of nitrogen assimilation, MerR family.
- BLi00450-yclG. Site: TGAAAGATTTTTTAATA at 1 (score 3.9). Genes: BLi00450: Hypothetical protein; yclG (BLi00451): Pectate lyase family protein.
- lamB-ycsG-ycsI-kipI-kipA-kipR. Site: TGTGAGGTTTCCTAACA at -155 (score 4.6). Genes: lamB (BLi00498): Lactam utilization protein LamB; ycsG (BLi00499): Permease (transport protein); ycsI (BLi00500): Hypothetical protein; kipI (BLi00501): Allophanate hydrolase 2 subunit 1 (EC 3.5.1.54); kipA (BLi00502): Allophanate hydrolase 2 subunit 2 (EC 3.5.1.54); kipR (BLi00503): Transcriptional regulator of initiation of developmental transcription at the onset of sporulation, IclR family.
- ydaB. Site: CGTCACATAATCTCACC at 3 (score 4.3). Genes: ydaB (BLi00300): Long-chain-fatty-acid--CoA ligase (EC 6.2.1.3).
- yhjC-yodF. Site: TGTGATTAAATCTGACA at -62 (score 4.9). Genes: yhjC (BLi02277): Hypothetical protein; yodF (BLi02278): Na+/solute symporter.
- braB. Site: TGTCATATTATATCACG at -66 (score 4.8). Genes: braB (BLi03102): Branched-chain amino acid transport system carrier protein.
- yuiA-yuiB-yuiC. Site: TGTTATATTTTCTGACT at -76 (score 4.9). Genes: yuiA (BLi03391): Uncharacterized conserved protein contain two CXXC motifs; yuiB (BLi03390): Hypothetical protein; yuiC (BLi03389): Hypothetical protein.
- ywrD. Sites: TTTTGTAAATTGTATCA at -167 (score 3.6); CGTTAGTTTTTCTTCCC at -91 (score 3.8). Genes: ywrD (BLi03850): Gamma-glutamyltranspeptidase (EC 2.3.2.2).
- ykgA. Site: TGTCAGATTTTCTGGCT at -84 (score 4.3). Genes: ykgA (BLi01401): Arginine deiminase (EC 3.5.3.6).
- yclF. Site: TATTAAAAAATCTTTCA at -180 (score 3.9). Genes: yclF (BLi00449): Di-tripeptide-proton ABC symporter.
- nrgB2-nrgA2. Sites: TGTTATAAAACTTAACG at -172 (score 4.3); TGATAAGAAACATAACA at -59 (score 3.9); CGTAATATAACCTTACA at -37 (score 4.6). Genes: nrgB2 (BLi01176): Nitrogen regulatory protein P-II; nrgA2 (BLi01175): Ammonium transporter.
- rapJ. Site: TGTGAAAAATTATTACT at -107 (score 4.1). Genes: rapJ (BLi03446): Response regulator aspartate phosphatase I (EC 3.1.-.-).
- brnQ-ywoF. Sites: TTTTACATTATGTAACA at -225 (score 4.7); TGTAACAAACTTTCAAA at -215 (score 3.6); TTTAATATTTACTGATA at -106 (score 3.7). Genes: brnQ (BLi02096): Branched-chain amino acid transport system carrier protein; ywoF (BLi02095): Pectin lyase like protein.
